Zika virus life cycle
Antiviral Agents in Development for Zika Virus Infections. Mariana Baz, et al. Pharmaceuticals (Basel). 2019 Sep;12(3):101. PMC6789597, F2

Zika virus life cycle. ZIKV, an enveloped RNA virus, enters cells by receptor-mediated endocytosis and fuses its membranes by an acidic-pH-triggered mechanism in the endosome (via cell surface receptors such as AXL, Tyro3, DC-SIGN and TIM-1) to release the viral RNA. The ssRNA is then translated, and the resulting polyprotein is further cleaved into various structural and non-structural proteins (C, prM, E and NS proteins). Replication takes place in the endoplasmic reticulum (ER) surface. Transcription and replication of the dsDNA results in the formation of new viral mRNA and ssRNA, respectively. Virus assembly takes place in the ER membrane and leads to the formation of immature virions, which are transported through the exocytic pathway. The prM protein is cleaved and the virus is rendered mature. Finally, the mature virus exits the cell via exocytosis.

Text mining of the figure suggests these Homo sapiens genes: TG, ARHGEF5, TIMELESS, HAVCR1, AXL, CTAA1, LNPEP, SERPINB6, HACD1, CAP1, SORBS1, BRD4, CAP2, VTRNA1-1, SMC3
